Mutation-caused aberrant Htt to autophagy-vesicle nucleation
KEGG network element N00993, Homo sapiens
Type: Variant

## Definition
HTT* -| (BECN1+PIK3C3+ATG14+PIK3R4+AMBRA1) -> PI3P

## Steps
1) HTT* inhibits (BECN1+PIK3C3+ATG14+PIK3R4+AMBRA1).
2) (BECN1+PIK3C3+ATG14+PIK3R4+AMBRA1) leads to PI3P (1-Phosphatidyl-1D-myo-inositol 3-phosphate).

## Variants
* 3064v1 (HTT*)  HTT mutation

## Metabolites
* 1-Phosphatidyl-1D-myo-inositol 3-phosphate (C04549)

## Genes
* HTT; huntingtin (GeneID 3064)
* BECN1; beclin 1 (GeneID 8678)
* PIK3C3; phosphatidylinositol 3-kinase catalytic subunit type 3 (GeneID 5289)
* ATG14; autophagy related 14 (GeneID 22863)
* PIK3R4; phosphoinositide-3-kinase regulatory subunit 4 (GeneID 30849)
* AMBRA1; autophagy and beclin 1 regulator 1 (GeneID 55626)

## Network maps
* Autophagy (nt06413)
* Huntington disease (nt06461)

## Pathways
* Huntington disease (hsa05016)

## Diseases
* Huntington disease (H00059)

## References
* Vidal RL et al. Targeting autophagy in neurodegenerative diseases. Trends Pharmacol Sci 35:583-91 (2014) doi:10.1016/j.tips.2014.09.002
* Shibata M et al. Regulation of intracellular accumulation of mutant Huntingtin by Beclin 1. J Biol Chem 281:14474-85 (2006) doi:10.1074/jbc.M600364200
